Reaction: Vasotocin VT1 receptor + Mesotocin <-> Receptor-ligand complex (SABIO-RK)

Gallus gallus: enzyme, Q9PTN7. Source: Molecular cloning and functional characterization of a vasotocin receptor subtype that is expressed in the shell gland and brain of the domestic chicken (PMID 10611061).
  - Vasotocin VT1 receptor + Mesotocin => Receptor-ligand complex; pH 7.4; Ki(Mesotocin) 1.85e-08 ± 3.6e-09 M